Samples for metagenomic analysis based on part of the basal metabolic pathways from the KEGG database
Microbial diversity and ecological roles of halophilic microorganisms in Dingbian (Shaanxi, China) saline-alkali soils and salt lakes. Yue Ding, et al. BMC Microbiol. 2025;25(NA). PMC12066067, F6

The samples for metagenomic analysis based on part of the basal metabolic pathways from the KEGG database. The green font indicates the encoding gene annotation corresponding to the enzyme present in the metagenome. (a) Carbon metabolic pathway; (b) Nitrogen metabolic pathway; (c) Sulfur metabolic pathway

Text mining of the figure suggests these Homo sapiens genes: ACLY, NAPA, SDHA
